clotrimazole
Type: chemical
Organism: Homo sapiens
Identifier: CHEBI:3764

Targets:
1. clotrimazole (chemical) up-regulates the activity of NR1I2 by chemical activation. PMID 9770465
2. clotrimazole (chemical) down-regulates the activity of KCNN4 by chemical inhibition. PMID 9730970